DYRK1B (dual specificity tyrosine phosphorylation regulated kinase 1B)
Oryctolagus cuniculus, PhosphoSitePlus kinase-substrate dataset

Notation: residue and position, then seven residues on each side, with modifiable residues in lower case

Substrates (1):
- GYS1 (glycogen synthase 1): S641 YRYPRPAsVPPsPSL in Glycogen_syn (in vivo and in vitro, human kinase)
